# TP63
Organism: Homo sapiens
Identifier: Q9H3D4
Protein name: Tumor protein 63

Regulation collected from pathway and interaction resources:
TP73 (Tumor protein p73) activates TP63 [DIP, HINT, HPRD, IntAct, Wang; PMID 19815500, 22252508, 27716744, 33961781, 34591642, 37828008, 10373484, 11238924]
ITCH (E3 ubiquitin-protein ligase Itchy homolog) inhibits TP63 [BioGRID, HINT, LMPID, Lit-BM-17, SPIKE, Wang; PMID 16908849, 23370280, 25485500, 20855944, 22935697, 16861923]
TP53 (Cellular tumor antigen p53) activates TP63 [HINT, HPRD, SPIKE, Wang; PMID 19345189, 21741598, 11238924, 18431400, 16713569]
ATM (Serine-protein kinase ATM) inhibits TP63 [PhosphoSite, REACH, SIGNOR, iPTMnet; PMID 20023394, 18769144, 24366874]
HIPK2 (Homeodomain-interacting protein kinase 2) acts on TP63 [HINT, HPRD, PhosphoPoint, PhosphoSite, SPIKE, iPTMnet; PMID 11925430, 21602882, 16713569]
MAPK14 (Mitogen-activated protein kinase 14) inhibits TP63 [PhosphoSite, SIGNOR; PMID 23166821, 30301786, 34761935]
CDK2 (Cyclin-dependent kinase 2) inhibits TP63 [PhosphoSite, SIGNOR, iPTMnet; PMID 18769144, 21602882]
EP300 (Histone acetyltransferase p300) activates TP63 [HINT, HPRD, SPIKE; PMID 15965232, 25911675]
IKBKB (Inhibitor of nuclear factor kappa-B kinase subunit beta) activates TP63 [PhosphoSite, Wang, iPTMnet; PMID 23589370, 33548094]
RACK1 (Small ribosomal subunit protein RACK1) inhibits TP63 [HINT, Lit-BM-17, Wang; PMID 12692135, 15467455]
ABL1 (Tyrosine-protein kinase ABL1) activates (majority of sources) or inhibits TP63 [NCI-PID, PhosphoSite, SIGNOR, Wang, iPTMnet; PMID 19783996]
BTRC (F-box/WD repeat-containing protein 1A) activates TP63 [InnateDB, Wang; PMID 17965458]
CABLES1 (CDK5 and ABL1 enzyme substrate 1) activates TP63 [Lit-BM-17, Wang; PMID 20559324]
CASP3 (Caspase-3) activates TP63 [SPIKE; PMID 17581882]
CASP8 (Caspase-8) activates TP63 [SPIKE; PMID 17581882]
CRBN (Protein cereblon) inhibits TP63 [SIGNOR; PMID 31591562]
FBXW7 (F-box/WD repeat-containing protein 7) inhibits TP63 [SPIKE, Wang; PMID 20571051]
GAK (Cyclin-G-associated kinase) acts on TP63 [PhosphoSite; PMID 29559659]
MDM2 (E3 ubiquitin-protein ligase Mdm2) inhibits (majority of sources) or activates TP63 [BioGRID, SPIKE, Wang; PMID 20571051]
RPS6KB1 (Ribosomal protein S6 kinase beta-1) inhibits TP63 [PhosphoSite, SIGNOR, iPTMnet; PMID 18769144]
SATB2 (DNA-binding protein SATB2) inhibits TP63 [SIGNOR; PMID 21965674]
TGFBR1 (TGF-beta receptor type-1) acts on TP63 [PhosphoSite, SIGNOR, iPTMnet; PMID 23166821]
WWP1 (NEDD4-like E3 ubiquitin-protein ligase WWP1) inhibits TP63 [BioGRID, Wang; PMID 18806757]
Signalling regulators without a cited paper, each activates TP63: DLX3, NQO1, PML, SFN [Wang]
Signalling regulators without a cited paper, each acts on TP63: MAPK8 [PhosphoSite]
Signalling regulators without a cited paper, each inhibits TP63: PLK1, SSRP1, STXBP4 [Wang]
TP53 (Cellular tumor antigen p53) represses transcription of TP63 [DoRothEA-reviews, ExTRI, RegNetwork, TFactS, TRED, DoRothEA confidence A; PMID 10606233, 11238924, 11382762, 11423969, 14576823, 16516862, 16931914, 18388131, 19858204, 20442293, 23019126]
AR (Androgen receptor) induces transcription of TP63 [ExTRI, HTRIdb; PMID 21303954, 20610535]
BRCA1 (Breast cancer type 1 susceptibility protein) induces transcription of TP63 [TRRUST; PMID 16241993]
CEBPA (CCAAT/enhancer-binding protein alpha) induces transcription of TP63 [ExTRI, NTNU.Curated, PAZAR, DoRothEA confidence D; PMID 22249251]
CTNNB1 (Catenin beta-1) induces transcription of TP63 [NTNU.Curated; PMID 18615589]
ESR2 (Estrogen receptor beta) induces transcription of TP63 [HTRI, HTRIdb, DoRothEA confidence D; PMID 20034404]
FOXP3 (Forkhead box protein P3) regulates transcription of TP63 [HTRIdb; PMID 20554955]
HDAC2 (Histone deacetylase 2) regulates transcription of TP63 [TRRUST; PMID 21317427]
LEF1 (Lymphoid enhancer-binding factor 1) induces transcription of TP63 [ExTRI, NTNU.Curated; PMID 18615589]
SATB2 (DNA-binding protein SATB2) represses transcription of TP63 [TRRUST, DoRothEA confidence D; PMID 21965674]
SOX2 (Transcription factor SOX-2) induces transcription of TP63 [PAZAR, Pavlidis2021, DoRothEA confidence D; PMID 24669837]
STAT3 (Signal transducer and activator of transcription 3) induces transcription of TP63 [ExTRI, NTNU.Curated, TRRUST, DoRothEA confidence D; PMID 18198175]
ZEB1 (Zinc finger E-box-binding homeobox 1) induces transcription of TP63 [ExTRI, NTNU.Curated; PMID 23449450]
hsa-miR-203a-3p targets the mRNA of TP63 [miRTarBase; PMID 18311128, 18483491, 24247238]
hsa-miR-181a-2-3p targets the mRNA of TP63 [ncRDeathDB; PMID 22356768]
hsa-miR-181a-5p targets the mRNA of TP63 [ncRDeathDB; PMID 22356768]
hsa-miR-21 targets the mRNA of TP63 [miRDeathDB, miRTarBase; PMID 18829576]
hsa-miR-21* targets the mRNA of TP63 [miRDeathDB; PMID 18829576]
hsa-miR-213;hsa-miR-181a* targets the mRNA of TP63 [ncRDeathDB; PMID 22356768]
hsa-miR-301b targets the mRNA of TP63 [miRTarBase; PMID 24398967]
hsa-miR-302b targets the mRNA of TP63 [miRecords; PMID 19342891]
hsa-miR-374a-3p targets the mRNA of TP63 [ncRDeathDB; PMID 22356768]
hsa-miR-374a-5p targets the mRNA of TP63 [ncRDeathDB; PMID 22356768]
hsa-miR-519a-3p targets the mRNA of TP63 [ncRDeathDB; PMID 22356768]
hsa-miR-519a-5p targets the mRNA of TP63 [ncRDeathDB; PMID 22356768]
hsa-miR-630 targets the mRNA of TP63 [ncRDeathDB; PMID 22356768]
hsa-miR-92a-3p targets the mRNA of TP63 [miRTarBase; PMID 19608627]
Phosphorylation at Ser43 by IKBKB [PhosphoSite]
Phosphorylation at Thr46 by GAK [PhosphoSite]
Phosphorylation at Ser51 by IKBKB [PhosphoSite]; MAPK8 [PhosphoSite]
Phosphorylation at Ser66 by TGFBR1 [PhosphoSite]; MAPK14 [PhosphoSite]
Phosphorylation at Ser68 by TGFBR1 [PhosphoSite, SIGNOR; PMID 23166821]; MAPK14 [PhosphoSite]
Phosphorylation at Tyr149 by ABL1 [NCI-PID, PhosphoSite, SIGNOR; PMID 19783996]
Phosphorylation at Ser160 by TGFBR1 [PhosphoSite, SIGNOR; PMID 23166821]
Phosphorylation at Ser162 by TGFBR1 [PhosphoSite]
Phosphorylation at Tyr171 by ABL1 [NCI-PID, PhosphoSite, SIGNOR; PMID 19783996]
Phosphorylation at Thr281 by GAK [PhosphoSite]
Phosphorylation at Tyr290 by ABL1 [PhosphoSite, SIGNOR; PMID 19783996]
Phosphorylation at Ser301 by MAPK14 [PhosphoSite]
Phosphorylation at Ser310 by MAPK14 [SIGNOR; PMID 30301786]
Phosphorylation at Ser361 by MAPK14 [PhosphoSite]
Phosphorylation at Ser477 by RPS6KB1 [SIGNOR; PMID 18769144]; ATM [SIGNOR; PMID 18769144]; CDK2 [SIGNOR; PMID 18769144]
Phosphorylation at Ser479 by ATM [PhosphoSite]
Phosphorylation at Thr491 by RPS6KB1 [SIGNOR; PMID 18769144]; ATM [SIGNOR; PMID 18769144]; CDK2 [PhosphoSite, SIGNOR; PMID 18769144]; HIPK2 [PhosphoSite]
Phosphorylation at Ser560 by RPS6KB1 [PhosphoSite, SIGNOR; PMID 18769144]; ATM [SIGNOR; PMID 18769144]; CDK2 [SIGNOR; PMID 18769144]
Binding partners, no direction known: DAXX [HINT, HPRD, Lit-BM-17; PMID 12954772, 15339933]; GRB2 [HPRD, SPIKE; PMID 8695800, 16713569]; HNRNPAB [HINT, HPRD, Lit-BM-17, SPIKE; PMID 12692135, 20085233]; NIPSNAP3A [InnateDB, Lit-BM-17; PMID 21988832]; PIN1 [HINT, HuRI; PMID 21741598]; PPP1R13B [HPRD, SPIKE; PMID 14729977]; SMAD2 [HINT, SPIKE; PMID 19345189, 21741598]; TP63 [DIP, HINT, HPRD, IntAct, Lit-BM-17; PMID 19815500, 21464285, 21335238, 22100306, 22247550, 27716744, 35717504, 37828008, 10373484, 20085233]; UBE2I [BioGRID, HINT, Lit-BM-17; PMID 15611636, 15539951]

Intercellular roles and location: intracellular